MNXR137306: Acyl-CoA desaturase 1

Reaction: octadecanoyl-CoA + O2 = octadecanoyl-9-ene-CoA + 2 H2O
Not balanced or not checked.

The same reaction in each source database:
- ModelSEED rxn13043 (Acyl-CoA desaturase 1; OLE1_c18): O2 + 2 H+ + octadecanoyl-CoA = 2 H2O + octadecanoyl-9-ene-CoA
